Pathway: L-threonine biosynthesis
Organism: Methylobacterium radiotolerans (strain ATCC 27329 / DSM 1819 / JCM 2831 / NBRC 15690 / NCIMB 10815 / 0-1)

Class: Amino-acid biosynthesis

Sub-pathway: L-threonine from L-aspartate
Step 4 of 5: Homoserine kinase, gene thrB (Mrad2831_4313), UniProt B1M3E0, EC 2.7.1.39
  L-homoserine + ATP = O-phospho-L-homoserine + ADP + H(+) [RHEA:13985]
  Evidence for the pathway: by sequence model
